Organism: Homo sapiens

Regulation collected from pathway and interaction resources:
Binding partners, no direction known: GABARAP [ELM, SPIKE; PMID 26431026, 33213269, 20562859]

Intercellular roles and location: intracellular

Target: TECPR2
Identifier: O15040
Protein name: Tectonin beta-propeller repeat-containing protein 2